Organism: Homo sapiens
Location: Processed cyclic AMP-responsive element- binding protein 3-like protein 2:Nucleus
General function: Involved in sequence-specific DNA binding transcription factor activity
Specific function: Transcriptional activator which is processed and activated during endoplasmic reticulum stress late phase. Binds to the cAMP response element (CRE) and activates transcription through CRE. Regulates the transcription of unfolded protein response target genes, preventing accumulation of unfolded proteins in damaged neurons. Also regulates the expression of SEC23A, accelerating protein trafficking from the ER to the Golgi thereby playing a key role in chondrocyte differentiation and formation of epiphyseal cartilage
Domains: bZIP_1 (PF00170)

Associated metabolites:
Cyclic AMP

Gene Ontology:
Function: sequence-specific dna binding transcription factor activity; sequence-specific dna binding; protein dimerization activity; dna binding; nucleic acid binding; binding; protein binding
Process: biological regulation; regulation of transcription, dna-dependent; regulation of biological process; regulation of metabolic process; regulation of macromolecule metabolic process; regulation of gene expression; regulation of transcription

References:
PMID 14702039, PMID 15489334, PMID 18669648, PMID 17081983, PMID 12690205, PMID 12915480, PMID 15139001, PMID 17178827

Protein: Cyclic AMP-responsive element-binding protein 3-like protein 2 (gene CREB3L2, UniProt Q70SY1, HMDBP08120, locus 7q34); also called BBF2 human homolog on chromosome 7, Processed cyclic AMP-responsive element-binding protein 3-like protein 2, cAMP-responsive element-binding protein 3-like protein 2